Type: protein
Organism: Homo sapiens

Curated causal relations that act on it:
DNM1 (Dynamin-1) up-regulates the activity of [this protein] by binding.
  Evidence (PMID 17257598; Rattus norvegicus, brain): We describe binding of two PRD-containing endocytic proteins, dynamin and synaptojanin-1, to the SH3 domain of [this protein]. This interaction was detected both in vitro, using pull-downs of purified proteins, and in vivo, using immunoprecipitation of protein complexes from synapse-enriched brain extract and immunolocalization of [this protein] and dynamin. Our observation of the interaction between human [this protein] and endocytic proteins suggests that this longtailed myosin may play a role in clathrin-dependent endocytosis.Interaction between [this protein] SH3 domain and PRD-containing endocytic proteins may promote recruitment of [this protein] to clathrin-coated structures since an inactivating mutation in the SH3 domain reduced [this protein] localization to clathrin-containing puncta.

SYNJ1 (Polyphosphatidylinositol phosphatase SYNJ1) up-regulates the activity of [this protein] by binding.
  Evidence (PMID 17257598; Rattus norvegicus, brain): We describe binding of two PRD-containing endocytic proteins, dynamin and synaptojanin-1, to the SH3 domain of [this protein]. This interaction was detected both in vitro, using pull-downs of purified proteins, and in vivo, using immunoprecipitation of protein complexes from synapse-enriched brain extract and immunolocalization of [this protein] and dynamin. Our observation of the interaction between human [this protein] and endocytic proteins suggests that this longtailed myosin may play a role in clathrin-dependent endocytosis.Interaction between [this protein] SH3 domain and PRD-containing endocytic proteins may promote recruitment of [this protein] to clathrin-coated structures since an inactivating mutation in the SH3 domain reduced [this protein] localization to clathrin-containing puncta.

Regulated entity: MYO1E
Identifier: Q12965
Protein name: Unconventional myosin-Ie